Reaction class: C1b-C1y:*-O2x:C1z+O1a-C1y+O1a; C1z-C1y:O2x-*:C1b+C1y+O1a-C1y+C1y+O1a; O2x-O2x:C1z+*-*+C1y:C1x-C1x
KEGG reaction class RC00516 (atom-type changes at the reaction centre, the different atoms and the matched atoms)

## Substrate-product pairs
D-Xylose / D-Xylulose
D-Arabinose / D-Ribulose
L-Arabinose / L-Ribulose
D-Xylulose / D-Lyxose
L-Xylulose / L-Lyxose
L-Ribulose / beta-L-Arabinopyranose
alpha-D-Xylose / alpha-D-Xylulofuranose

## Reactions
D-Xylose <=> D-Xylulose (R01432)
D-Arabinose <=> D-Ribulose (R01577)
L-Arabinose <=> L-Ribulose (R01761)
D-Xylulose <=> D-Lyxose (R01898)
L-Xylulose <=> L-Lyxose (R01906)
alpha-D-Xylose <=> alpha-D-Xylulofuranose (R12986)
beta-L-Arabinopyranose <=> L-Ribulose (R12991)

## Pathways
Pentose and glucuronate interconversions (rn00040)
Metabolic pathways (rn01100)

## Orthologs
L-arabinose isomerase [EC:5.3.1.4] (K01804)
xylose isomerase [EC:5.3.1.5] (K01805)
L-fucose/D-arabinose isomerase [EC:5.3.1.25 5.3.1.3] (K01818)
L-rhamnose isomerase / sugar isomerase [EC:5.3.1.14 5.3.1.-] (K01820)
D-lyxose ketol-isomerase [EC:5.3.1.15] (K09988)
